dimethylsulfonioacetate:L-homocysteine S-methyltransferase
KEGG reaction R04153

Equation
Dimethylsulfonioacetate + L-Homocysteine <=> S-Methylthioglycolate + L-Methionine + H+

Compounds
L-Methionine (C00073, C5H11NO2S)
H+ (C00080, H)
L-Homocysteine (C00155, C4H9NO2S)
S-Methylthioglycolate (C03173, C3H6O2S)
Dimethylsulfonioacetate (C03392, C4H9O2S)

Substrate-product pairs
L-Methionine / L-Homocysteine (RC00035)
S-Methylthioglycolate / Dimethylsulfonioacetate (RC00347)

Enzymes
thetin---homocysteine S-methyltransferase (EC 2.1.1.3)

Cross-references
RHEA: 22791
